(R)-pantothenate biosynthesis in Bartonella bacilliformis (strain ATCC 35685 / KC583 / Herrer 020/F12,63)

Class: Cofactor biosynthesis

Sub-pathway: (R)-pantoate from 3-methyl-2-oxobutanoate
Step 1 of 2: 3-methyl-2-oxobutanoate hydroxymethyltransferase, gene panB (BARBAKC583_0477), UniProt A1US40, EC 2.1.2.11
  (6R)-5,10-methylene-5,6,7,8-tetrahydrofolate + 3-methyl-2-oxobutanoate + H2O = 2-dehydropantoate + (6S)-5,6,7,8-tetrahydrofolate [RHEA:11824]
  Cofactors: Mg(2+)
  Location: Cytoplasm
  Function: Catalyzes the reversible reaction in which hydroxymethyl group from 5,10-methylenetetrahydrofolate is transferred onto alpha-ketoisovalerate to form ketopantoate.
  Evidence for the pathway: by sequence model

Sub-pathway: (R)-pantothenate from (R)-pantoate and beta-alanine
Step 1 of 1: Pantothenate synthetase, gene panC (BARBAKC583_0476), UniProt A1US39, EC 6.3.2.1
  (R)-pantoate + beta-alanine + ATP = (R)-pantothenate + AMP + diphosphate + H(+) [RHEA:10912]
  Location: Cytoplasm
  Function: Catalyzes the condensation of pantoate with beta-alanine in an ATP-dependent reaction via a pantoyl-adenylate intermediate.
  Evidence for the pathway: by sequence model
